Organism: Homo sapiens
Source: PhosphoSitePlus kinase-substrate dataset
Notation: residue and position, then seven residues on each side, with modifiable residues in lower case

Substrates (3):
- CFTR (CF transmembrane conductance regulator): S737 EPLERRLsLVPDSEQ in CFTR_R (in vitro)
- PPP1CA (protein phosphatase 1 catalytic subunit alpha): T320 NPGGRPItPPRNsAK (in vivo)
- PYGB (glycogen phosphorylase B): S15 sEkRKQIsVRGLAGL (in vitro)

Kinase: LMTK2 (lemur tail kinase 2)
